Pathway figure: Metabolic engineering strategies for the biosynthesis of squalene in yeast [48,58,68,72,73,74,75,76,77]
Paper: Metabolic Engineering of Yeasts for the Production of the Triterpene Squalene: Current Status and Future Prospective. Shasha Zuo, et al. Microorganisms. 2025 Nov;13(11). PMC12654689, F4
Text mining of the figure suggests these Homo sapiens genes: DAG1, FAS, PEX10

Caption: Metabolic engineering strategies for the biosynthesis of squalene in yeast [48,58,68,72,73,74,75,76,77]. This figure was created using Biorender.com. (A) Enhancing precursor supply. The glycolytic pathway generates acetyl-CoA, which enters the mevalonate (MVA) pathway. The supply of key precursors (acetyl-CoA, IPP, and DMAPP) is enhanced through endogenous gene overexpression, heterologous gene introduction, and organelle engineering. Glucose and isoprenol/prenol substrates are represented by red and purple spheres, respectively. (B) Knocking out competitive pathways. Byproduct formation is reduced by knocking out key genes in competing pathways (ethanol, glycerol, and glyoxylate cycle), thereby optimizing acetyl-CoA utilization. Squalene accumulation is further enhanced through regulation of transcription factors or knockdown of competing pathway genes. (C) Alleviating consumption. The consumption of squalene is limited by down-regulating or knocking down the related gene via weak promoters or mutations. Red arrow represents yield improvement (D) Cofactor engineering. The supply of cofactors, such as NADPH and ATP, can be ameliorated via overexpression of genes, such as YIPGD or YIG6PD, associated with cofactor production. (E) Enhancing strain tolerance. High-tolerance, high-yield strains are developed through adaptive laboratory evolution, involving random mutagenesis, domestication, high-throughput screening, and omics-assisted phenotypic optimization. (F) Extracellular secretion. Abbreviations: tSPF refers to the lipid-binding domain (amino acids 1–278) of transcription factor SPF, which participates in intracellular lipid transport and storage; OSH3ORD denotes a fusion of OSH3 (an oxysterol-binding protein involved in lipid transport and ER membrane stability) and the ORD domain (which binds oxidized steroids and aids in cholesterol metabolism regulation); ABC transporters are transmembrane proteins that utilize ATP to transport substrates across membranes, with Pdr5 being a prominent plasma membrane ABC transporter in Saccharomyces cerevisiae known for drug efflux, and SNQ2 representing a potential endogenous ABC transporter in Yarrowia lipolytica involved in the efflux of lipids, metabolites, drugs, and toxic compounds. (G) Computer-aided strategies encompass computer simulation and AI tools to optimize metabolic engineering design. Tools include sequencing for genome and metabolic pathway profiling, Metabolic network modeling to help predict the optimal path, and ML (e.g., AlphaFold3) to predict protein structure or CRISPR-assisted gene editing
